Organism: Mus musculus

Ligands in cell-cell communication lists:
1. Slc17a6+Gls: listed by CellChatDB v2; Glutamate signalling; non-protein signaling; PMID 24155668, 31776169, 32594024
2. Slc17a6+Gls2: listed by CellChatDB v2; Glutamate signalling; non-protein signaling; PMID 24155668, 31776169, 32594024
3. Slc17a7+Gls: listed by CellChatDB v2; Glutamate signalling; non-protein signaling; PMID 24155668, 31776169, 32594024
4. Slc17a7+Gls2: listed by CellChatDB v2; Glutamate signalling; non-protein signaling; PMID 24155668, 31776169, 32594024
5. Slc17a8+Gls: listed by CellChatDB v2; Glutamate signalling; non-protein signaling; PMID 24155668, 31776169, 32594024
6. Slc17a8+Gls2: listed by CellChatDB v2; Glutamate signalling; non-protein signaling; PMID 24155668, 31776169, 32594024
7. Slc1a1+Gls: listed by CellChatDB v2; Glutamate signalling; non-protein signaling; PMID 24155668, 31776169, 32594024
8. Slc1a1+Gls2: listed by CellChatDB v2; Glutamate signalling; non-protein signaling; PMID 24155668, 31776169, 32594024
9. Slc1a2+Gls: listed by CellChatDB v2; Glutamate signalling; non-protein signaling; PMID 24155668, 31776169, 32594024
10. Slc1a2+Gls2: listed by CellChatDB v2; Glutamate signalling; non-protein signaling; PMID 24155668, 31776169, 32594024
11. Slc1a3+Gls: listed by CellChatDB v2; Glutamate signalling; non-protein signaling; PMID 24155668, 31776169, 32594024
12. Slc1a3+Gls2: listed by CellChatDB v2; Glutamate signalling; non-protein signaling; PMID 24155668, 31776169, 32594024
13. Slc1a6+Gls: listed by CellChatDB v2; Glutamate signalling; non-protein signaling; PMID 24155668, 31776169, 32594024
14. Slc1a6+Gls2: listed by CellChatDB v2; Glutamate signalling; non-protein signaling; PMID 24155668, 31776169, 32594024
15. Slc1a7+Gls: listed by CellChatDB v2; Glutamate signalling; non-protein signaling; PMID 24155668, 31776169, 32594024
16. Slc1a7+Gls2: listed by CellChatDB v2; Glutamate signalling; non-protein signaling; PMID 24155668, 31776169, 32594024

Receptor: Grik1+Grik5